Organism: Histophilus somni (strain 2336) (Haemophilus somnus)

Sub-pathway: 5-aminolevulinate from L-glutamyl-tRNA(Glu)
Step 1 of 2: Glutamyl-tRNA reductase, gene hemA (HSM_1279), UniProt B0UU02, EC 1.2.1.70
  (S)-4-amino-5-oxopentanoate + tRNA(Glu) + NADP(+) = L-glutamyl-tRNA(Glu) + NADPH + H(+) [RHEA:12344]
  Evidence for the pathway: by sequence model
Step 2 of 2: Glutamate-1-semialdehyde 2,1-aminomutase, gene hemL (HSM_0850), UniProt B0UST3, EC 5.4.3.8
  (S)-4-amino-5-oxopentanoate = 5-aminolevulinate [RHEA:14265]
  Cofactors: pyridoxal 5'-phosphate
  Location: Cytoplasm
  Evidence for the pathway: by sequence model

Sub-pathway: coproporphyrinogen-III from 5-aminolevulinate
Step 2 of 4: Porphobilinogen deaminase, gene hemC (HSM_1937), UniProt B0UWZ8, EC 2.5.1.61
  4 porphobilinogen + H2O = hydroxymethylbilane + 4 NH4(+) [RHEA:13185]
  Cofactors: dipyrromethane
  Function: Tetrapolymerization of the monopyrrole PBG into the hydroxymethylbilane pre-uroporphyrinogen in several discrete steps.
  Evidence for the pathway: by sequence model
Step 4 of 4: Uroporphyrinogen decarboxylase, gene hemE (HSM_0564), UniProt B0US07, EC 4.1.1.37
  uroporphyrinogen III + 4 H(+) = coproporphyrinogen III + 4 CO2 [RHEA:19865]
  Location: Cytoplasm
  Function: Catalyzes the decarboxylation of four acetate groups of uroporphyrinogen-III to yield coproporphyrinogen-III.
  Evidence for the pathway: by sequence model

Pathway: protoporphyrin-IX biosynthesis (porphyrin-containing compound metabolism) in Histophilus somni (strain 2336) (Haemophilus somnus).
